iRhto1108C (BioModels MODEL2408140001): Glyoxylate and dicarboxylate metabolism
Organism: an unnamed organism
21 reactions and 29 genes.
The model assigns no subsystems; reactions are grouped by the KEGG pathway of their KEGG reaction, so a group may be only a fragment of its pathway.

reaction | equation | compartment | EC | gene rule | PMID
acetyl-CoA C-acetyltransferase | 2 acetyl-CoA -> acetoacetyl-CoA + CoA | cytoplasm | 2.3.1.9 | ERG10 [rt0310] | -
catalase | 2 hydrogen peroxide -> 2 H2O + oxygen | cytoplasm | 1.11.1.6 | CTT1 [rt0986] | -
catalase | 2 hydrogen peroxide -> 2 H2O + oxygen | peroxisome | 1.11.1.6 | CTA1 [rt6937] | -
glutamine synthetase | ATP + L-glutamate + ammonium -> ADP + L-glutamine + H+ + phosphate | cytoplasm | 6.3.1.2 | GLN1 [rt3476] | -
glycine hydroxymethyltransferase | L-serine + THF <-> L-glycine + H2O + 5,10-methylenetetrahydrofolate | cytoplasm | 2.1.2.1 | SHM2 [rt1299] | -
isocitrate lyase | isocitrate -> glyoxylate + succinate | cytoplasm | 4.1.3.1 | ICL1 [rt5654] | -
malate synthase | acetyl-CoA + glyoxylate + H2O -> CoA + H+ + (S)-malate | cytoplasm | 2.3.3.9 | MLS1,DAL7 [rt1089] | -
malate dehydrogenase | (S)-malate + NAD <-> H+ + NADH + oxaloacetate | cytoplasm | 1.1.1.37 | MDH2 [rt2246] | -
malate dehydrogenase | (S)-malate + NAD <-> H+ + NADH + oxaloacetate | mitochondrion | 1.1.1.37 | MDH1 [rt2810] | -
citrate synthase | acetyl-CoA + H2O + oxaloacetate -> citrate + CoA + H+ | mitochondrion | 2.3.3.1 | CIT1 [rt2963] or (CIT1 [rt2963] and CIT3 [rt2960]) | -
citrate to cis-aconitate(3-) | citrate <-> cis-aconitate + H2O | mitochondrion | 4.2.1.3 | ACO1,ACO2 [rt3256] or ACO2 [rt6232] | -
cis-aconitate(3-) to isocitrate | cis-aconitate + H2O <-> isocitrate | mitochondrion | 4.2.1.3 | ACO1,ACO2 [rt3256] or ACO2 [rt6232] | -
N-formyl-L-kynurenine amidohydrolase | N-formyl-L-kynurenine + H2O -> L-kynurenine + formate + H+ | cytoplasm | 3.5.1.9 | BNA7 [rt6420] or BNA3 [rt0172] or rt3408 | -
formate dehydrogenase | formate + NAD -> CO2 + NADH | cytoplasm | 1.2.1.2 | FDH1 [rt3584] | -
acetyl-CoA C-acyltransferase (acetyl-CoA) | acetoacetyl-CoA + CoA -> 2 acetyl-CoA | peroxisome | 2.3.1.9 | POT1 [rt5445] or POTx2_rt [rt6860] or POTx3_rt [rt0697] | -
citrate synthase | acetyl-CoA + H2O + oxaloacetate -> citrate + CoA + H+ | peroxisome | 2.3.3.1 | CIT2 [rt0180] | -
Glycerate kinase | ATP + D-glycerate -> 3-phosphoglycerate + ADP + H+ | cytoplasm | 2.7.1.31 | TDA10 [rt1670] | -
2-phosphoglycolate phosphatase | 2-phosphoglycolate + H2O -> Glycolate + phosphate | cytoplasm | 3.1.3.38 | rt3422 or PHO13 [rt4676] | -
Formamide amidohydrolase | formamide + H2O -> formate + ammonium | cytoplasm | 3.5.1.49 | rt7438 | -
glycine hydroxymethyltransferase | L-serine + THF <-> L-glycine + H2O + 5,10-methylenetetrahydrofolate | mitochondrion | 2.1.2.1 | unknown gene | -
glycine cleavage system | L-glycine + NAD + THF <-> CO2 + 5,10-methylenetetrahydrofolate + NADH + ammonium | mitochondrion | 1.4.4.2 | GCV3 [rt6816] and GCV1 [rt4530] and LPD1 [rt1672] and GCV2 [rt1837] | -